Ligand: amphetamine
Type: synthetic organic, approved drug

Targets:
carbonic anhydrase 5A [CA5A] (activator, activation; human; KA 810 nM.; PMID 30928874)
carbonic anhydrase 7 [CA7] (activator, activation; human; KA 910 nM.; PMID 30928874)